Nef and signal transduction

Organism: Homo sapiens
Source: Reactome R-HSA-164944; GO: negative regulation of defense response to virus (GO:0050687)

Parent pathway: The role of Nef in HIV-1 replication and disease pathogenesis

Nef interferes with cellular signal transduction pathways in a number of ways. Nef is associated with lipid rafts through its amino-terminal myristoylation and a proline-rich SH3-binding domain. These cholesterol-rich membrane microdomains appear to concentrate potent signaling mediators. Nef was found to complex with and activate serine/threonine protein kinase PAK-2, which may contribute to activation of infected cells. In vitro, HIV-infected T cells produce enhanced levels of interleukin-2 during activation. When expressed in macrophages, Nef intersects the CD40L signaling pathway inducing secretion of chemokines and other factors that attract resting T cells and promote their infection by HIV.
References, PMID: 8570619, 12853962, 10618429

Steps (the source gives no order):

Step 1: Nef binds a ternary complex comprising DOCK2 guanine nucleotide exchange factor for small Rho-family GTPase Rac, its cofactor ELMO1, and Rac, and activates Rac through this interaction
The infectious cycle of primate lentiviruses is intimately linked to interactions between cells of the immune system. Nef, a potent virulence factor, alters cellular environments to increase lentiviral replication in the host, functioning as an adaptor protein. Nef activates Rac in T cell lines and in primary T cells following infection with HIV-1 in the absence of antigenic stimuli. Nef activates Rac by binding the DOCK2-ELMO1 complex, and this interaction is linked to the abilities of Nef to inhibit chemotaxis and promote T cell activation. Nef targets a critical switch that regulates Rac GTPases downstream of chemokine- and antigen-initiated signaling pathways. This interaction enables Nef to influence multiple aspects of T cell function and thus provides an important mechanism by which Nef impacts pathogenesis by primate lentiviruses.
ELMO1 + DOCK2 + myristoylated nef + RAC1 → DOCK2:ELMO1:RAC1:Nef Complex
Takes place in: cytosol
Where:
  myristoylated nef: with N-myristoylglycine at 1
  DOCK2:ELMO1:RAC1:Nef Complex = complex of ELMO1, DOCK2, myristoylated nef, RAC1
References, PMID: 14737186

Step 2: Nef Binds and activates the Src-family tyrosine kinase Lck
The Nef protein of the primate lentiviruses, including human immunodeficiency virus type 1 (HIV-1) and simian immunodeficiency virus (SIV), is a myristylated protein associated with increased viral replication and enhanced pathogenicity. Both the potentiation of T-lymphocyte activation and the enhanced serine-phosphorylation of HIV-1 capsid by Nef correlate with increased viral replication. The Nef proteins from HIV-1 and SIV bind to Lck. The SH3 and SH2 domains of Lck are sufficient for coprecipitation with non-tyrosine-phosphorylated Nef proteins. The conserved core region of HIV-1 Nef is essential for the interaction with Lck and is also important for enhanced HIV-1 replication in T-lymphocytes. The SIV and HIV-1 Nef proteins are differentially tyrosine-phosphorylated. The kinase-active Lck tyrosine-phosphorylates SIVmac239 Nef but does not phosphorylate HIV-1 Nef.
LCK + myristoylated nef → Lck:Nef
Takes place in: cytosol
Where:
  Lck:Nef = complex of LCK, myristoylated nef
References, PMID: 7859737, 10544125

Step 3: Nef Binds and activates the Src-family tyrosine kinase Fyn
Nef has been shown to bind specifically to a subset of the Src family of kinases. Nef/Fyn interaction centers on a proline-rich motif (Pro-x-x-Pro), which is implicated in SH3 binding. This domain is partially disordered in the absence of the binding partner; when bound this motif fully adopts a left-handed polyproline type II helix conformation upon complex formation with the Fyn SH3 domain. Within this structure the arginine residue (Arg77) of Nef interacts with Asp 100 of the RT loop within the Fyn SH3 domain, and triggers a hydrogen-bond rearrangement which allows the loop to adapt to complement the Nef surface. The Arg96 residue of the Fyn SH3 domain is specifically accommodated in the same hydrophobic pocket of Nef. The Nef-Fyn complex forms in vivo and may have a crucial role in the T cell perturbating action of Nef by altering T cell receptor signaling.
Fyn + myristoylated nef → Fyn:Nef Complex
Takes place in: cytosol
Where:
  Fyn:Nef Complex = complex of Fyn, myristoylated nef
References, PMID: 7859737, 9351809

Step 4: Nef mediated activation of the T-cell receptor
Nef drives the formation of lipid raft complexes.
PAK2(1-524) [plasma membrane] + Lipid Raft [cytosol] + CD247-1 [plasma membrane] + myristoylated nef [cytosol] → Nef:T cell Receptor zeta:Lipid Raft: Pak 2 Complex [plasma membrane]
Where:
  Nef:T cell Receptor zeta:Lipid Raft: Pak 2 Complex = complex of PAK2(1-524), Lipid Raft, CD247-1, myristoylated nef
References, PMID: 10618429, 11160719, 16282498, 10607567, 16188976, 16979207, 11070003

Step 5: Nef Binds and activates the Src-family tyrosine kinase Hck
The protein Hck is a member of the Src family of non-receptor tyrosine kinases which is preferentially expressed in haematopoietic cells of the myeloid and B-lymphoid lineages. Src kinases are inhibited by tyrosine-phosphorylation at a carboxy-terminal site. The SH2 domains of these enzymes play an essential role in this regulation by binding to the tyrosine-phosphorylated tail. The SH2 domain of Hck regulates enzymatic activity indirectly; intramolecular interactions between the SH3 and catalytic domains appear to stabilize an inactive form of the kinase. The HIV-1 Nef protein, which is a high-affinity ligand for the Hck SH3 domain, binds to either the downregulated or activated form of Hck causing a large increase in Hck catalytic activity. The intact SH3-binding motif in Nef is crucial for Hck activation.
Hck-1 + myristoylated nef → Hck-1:Nef
Takes place in: cytosol
Where:
  Hck-1:Nef = complex of Hck-1, myristoylated nef
References, PMID: 7859737, 9024665, 8599760

Participating genes (8): CD247, DOCK2, ELMO1, FYN, HCK, LCK, PAK2, RAC1
HIV-1 M:B_HXB2R genes: nef